# Signaling by Relaxin
Organism: Homo sapiens
Source: CellPhoneDB v5

Ligand -> receptor pairs (+ joins subunits):
RLN2 -> RXFP2 (ligand-receptor)
RLN2 -> RXFP1 (ligand-receptor)
RLN2 -> RXFP3 (ligand-receptor)
RLN1 -> RXFP2 (ligand-receptor)
RLN1 -> RXFP1 (ligand-receptor)
RLN1 -> RXFP3 (ligand-receptor)
RLN3 -> RXFP4 (ligand-receptor)
RLN3 -> RXFP2 (ligand-receptor)
RLN3 -> RXFP1 (ligand-receptor)
RLN3 -> RXFP3 (ligand-receptor)

Ligand-side genes: RLN1 (Prorelaxin H1); RLN2 (Prorelaxin H2); RLN3 (Relaxin-3)
Receptor genes: RXFP1 (Relaxin receptor 1); RXFP2 (Relaxin receptor 2); RXFP3 (Relaxin-3 receptor 1); RXFP4 (Relaxin-3 receptor 2)